Regulation of TNF-NFKB signaling pathway, LUBAC-mediated linear ubiquitination
KEGG network element N01545, Homo sapiens
Type: Reference

Definition
(RBCK1+RNF31+SHARPIN) -> (RIPK1,IKBKG,TNFRSF1A)

Steps
(1) (RBCK1+RNF31+SHARPIN) activates (RIPK1,IKBKG,TNFRSF1A).

Genes
- RBCK1; RANBP2-type and C3HC4-type zinc finger containing 1 (GeneID 10616)
- RNF31; ring finger protein 31 (GeneID 55072)
- SHARPIN; SHANK associated RH domain interactor (GeneID 81858)
- RIPK1; receptor interacting serine/threonine kinase 1 (GeneID 8737)
- IKBKG; inhibitor of nuclear factor kappa B kinase regulatory subunit gamma (GeneID 8517)
- TNFRSF1A; TNF receptor superfamily member 1A (GeneID 7132)

Network maps
- TNF signaling (nt06516)

References
- Webster JD and Vucic D. The Balance of TNF Mediated Pathways Regulates Inflammatory Cell Death Signaling in Healthy and Diseased Tissues. Front Cell Dev Biol 8:365 (2020) doi:10.3389/fcell.2020.00365
